Left side:
- 3 x menaquinol-8 (inside): CHEBI:61684; formula C51H74O2, charge 0; SMILES CC(C)=CCC/C(C)=C/CC/C(C)=C/CC/C(C)=C/CC/C(C)=C/CC/C(C)=C/CC/C(C)=C/CC/C(C)=C/Cc1c(C)c(O)c2ccccc2c1O
- nitrite (outside): CHEBI:16301; formula NO2, charge -1; SMILES O=N[O-]
- 2 x H(+) [hydron] (outside): CHEBI:15378; formula H, charge 1; SMILES [H+]
Right side:
- 3 x menaquinone-8 (inside): CHEBI:44027; formula C51H72O2, charge 0; SMILES CC(C)=CCC/C(C)=C/CC/C(C)=C/CC/C(C)=C/CC/C(C)=C/CC/C(C)=C/CC/C(C)=C/CC/C(C)=C/CC1=C(C)C(=O)c2ccccc2C1=O
- NH4(+) [ammonium] (outside): CHEBI:28938; formula H4N, charge 1; SMILES [NH4+]
- 2 x H2O [water] (outside): CHEBI:15377; formula H2O, charge 0; SMILES O
Reaction SMILES (left to right): CC(C)=CCC/C(C)=C/CC/C(C)=C/CC/C(C)=C/CC/C(C)=C/CC/C(C)=C/CC/C(C)=C/CC/C(C)=C/CC1=C(O)C2=CC=CC=C2C(O)=C1C.CC(C)=CCC/C(C)=C/CC/C(C)=C/CC/C(C)=C/CC/C(C)=C/CC/C(C)=C/CC/C(C)=C/CC/C(C)=C/CC1=C(O)C2=CC=CC=C2C(O)=C1C.CC(C)=CCC/C(C)=C/CC/C(C)=C/CC/C(C)=C/CC/C(C)=C/CC/C(C)=C/CC/C(C)=C/CC/C(C)=C/CC1=C(O)C2=CC=CC=C2C(O)=C1C.O=N[O-].[H+].[H+]>>CC(C)=CCC/C(C)=C/CC/C(C)=C/CC/C(C)=C/CC/C(C)=C/CC/C(C)=C/CC/C(C)=C/CC/C(C)=C/C/C1=C(\C)C(=O)C2=CC=CC=C2C1=O.CC(C)=CCC/C(C)=C/CC/C(C)=C/CC/C(C)=C/CC/C(C)=C/CC/C(C)=C/CC/C(C)=C/CC/C(C)=C/C/C1=C(\C)C(=O)C2=CC=CC=C2C1=O.CC(C)=CCC/C(C)=C/CC/C(C)=C/CC/C(C)=C/CC/C(C)=C/CC/C(C)=C/CC/C(C)=C/CC/C(C)=C/C/C1=C(\C)C(=O)C2=CC=CC=C2C1=O.[H][N+]([H])([H])[H].[H]O[H].[H]O[H]
Status: approved, transport across a membrane, chemically balanced.

Literature: PMID:8534676

These participants make up RHEA:29163: 3 menaquinol-8(in) + nitrite(out) + 2 H(+)(out) = 3 menaquinone-8(in) + NH4(+)(out) + 2 H2O(out)
